Automatic matches of the figure's words to Homo sapiens gene names (unchecked): E2F1, JMY, STRAP, ATM, MDM2

Paper: PMC6025294
Pathway figure: JMY in p53 Regulation
